Organism: Rhodobacterales
Source: RegPrecise 3
Regulator type: Transcription factor
Regulation mode: repressor
Genomes: Silicibacter TM1040 (10 genes); Silicibacter pomeroyi DSS-3 (10 genes); Jannaschia sp. CCS1 (9 genes); Paracoccus denitrificans PD1222 (9 genes)
Most common sites: AATACCATTACGATACCA, TGGTATCGTAATGGTATT, AATACCTTTATAATACCT, AGGTATTATAAAGGTATT, AAAGCCAATACAATACCA, GATACCTTTTTAATACCT

Regulated gene orthologs, most conserved first:
- murQ (N-acetylmuramic acid 6-phosphate etherase (EC 4.2.-.-)): 4 of 4 genomes (TM1040_3152, SPO1840, Jann_1357, Pden_2473)
- nagT (N-Acetyl-D-glucosamine ABC transport system, sugar-binding protein): 4 of 4 genomes (TM1040_3153, SPO1839, Jann_1356, Pden_2472)
- nagU (N-Acetyl-D-glucosamine ABC transport system, permease protein 1): 4 of 4 genomes (TM1040_3154, SPO1838, Jann_1355, Pden_2471)
- nagV (N-Acetyl-D-glucosamine ABC transport system, permease protein 2): 4 of 4 genomes (TM1040_3155, SPO1837, Jann_1354, Pden_2470)
- nagW (N-Acetyl-D-glucosamine ABC transport system ATP-binding protein): 4 of 4 genomes (TM1040_3157, SPO1835, Jann_1353, Pden_2469)
- nagK (N-acetylglucosamine kinase of eukaryotic type (EC 2.7.1.59)): 4 of 4 genomes (TM1040_3151, SPO1841, Jann_1358, Pden_2474)
- nagQ (Transcriptional regulator of N-Acetylglucosamine utilization, GntR family): 4 of 4 genomes (TM1040_3150, SPO1842, Jann_1359, Pden_2475)
- nagB2 (Glucosamine-6-phosphate deaminase [isomerizing], alternative (EC 3.5.99.6)): 4 of 4 genomes (TM1040_3149, SPO1843, Jann_1360, Pden_2476)
- nagA (N-acetylglucosamine-6-phosphate deacetylase (EC 3.5.1.25)): 4 of 4 genomes (TM1040_3148, SPO1844, Jann_1361, Pden_2477)
- nagD (Hypothetical oxidoreductase related to N-acetylglucosamine utilization): 2 of 4 genomes (TM1040_3156, SPO1836)

Regulog: NagQ - Rhodobacterales
Biological process: N-acetylglucosamine utilization
Effector: N-acetylglucosamine
Regulator family: GntR/Others
